# PRTG
Organism: Homo sapiens
Protein name: Protogenin

Receptors in cell-cell communication lists:
1. ISLR2 (Immunoglobulin superfamily containing leucine-rich repeat protein 2): listed by Cellinker (via LIANA)
2. MICA (MHC class I polypeptide-related sequence A): listed by Cellinker (via LIANA)